7-cyano-7-deazaguanine biosynthesis in Sulfurisphaera tokodaii (strain DSM 16993 / JCM 10545 / NBRC 100140 / 7) (Sulfolobus tokodaii)

Class: Purine metabolism

Member: 7-cyano-7-deazaguanine synthase 1, gene queC1 (STK_18920), UniProt Q96ZD9, EC 6.3.4.20
  7-carboxy-7-carbaguanine + NH4(+) + 2 ATP => 7-cyano-7-carbaguanine + 2 AMP + 2 diphosphate + 2 H(+) [RHEA:27982]
  7-carboxy-7-carbaguanine + ATP + H(+) => 7-carboxyadenylyl-7-carbaguanine + diphosphate [RHEA:85175]
  7-carboxyadenylyl-7-carbaguanine + NH4(+) => 7-amido-7-carbaguanine + AMP + 2 H(+) [RHEA:85179]
  7-amido-7-carbaguanine + ATP => 7-iminomethyladenylyl-7-carbaguanine + diphosphate [RHEA:85183]
  7-iminomethyladenylyl-7-carbaguanine => 7-cyano-7-carbaguanine + AMP + H(+) [RHEA:85187]
  Cofactors: Zn(2+)
  Function: Catalyzes the ATP-dependent conversion of 7-carboxy-7-deazaguanine (CDG) to 7-cyano-7-deazaguanine (preQ(0)).
  Evidence for the pathway: by similarity
Member: 7-cyano-7-deazaguanine synthase 2, gene queC2 (STK_23180), UniProt Q96Y49, EC 6.3.4.20
  7-carboxy-7-carbaguanine + NH4(+) + 2 ATP => 7-cyano-7-carbaguanine + 2 AMP + 2 diphosphate + 2 H(+) [RHEA:27982]
  7-carboxy-7-carbaguanine + ATP + H(+) => 7-carboxyadenylyl-7-carbaguanine + diphosphate [RHEA:85175]
  7-carboxyadenylyl-7-carbaguanine + NH4(+) => 7-amido-7-carbaguanine + AMP + 2 H(+) [RHEA:85179]
  7-amido-7-carbaguanine + ATP => 7-iminomethyladenylyl-7-carbaguanine + diphosphate [RHEA:85183]
  7-iminomethyladenylyl-7-carbaguanine => 7-cyano-7-carbaguanine + AMP + H(+) [RHEA:85187]
  Cofactors: Zn(2+)
  Evidence for the pathway: by sequence model
